Nucleoside 3'-phosphate (cpd02164) in ModelSEED biochemistry

formula C5H8O7PR, charge -2, mass 213.0; SMILES *[C@@H]1O[C@H](CO)[C@@H](OP(=O)([O-])[O-])[C@H]1O

KEGG C03419

Formed in:
- H2O + 2',3'-Cyclic nucleotide <=> H+ + Nucleoside 3'-phosphate (rxn02454, EC 3.1.4.16)
- Deoxynucleoside 5'-phosphate + Nucleoside <=> Deoxynucleoside + Nucleoside 3'-phosphate (rxn03616, EC 2.7.1.77)